Candidate Homo sapiens genes, from OCR of the figure and alias matching: BDNF, GSK3B, CTNNB1
Candidate Mus musculus genes, from OCR of the figure and alias matching: Bdnf, Tsp1, Ctnnb1

Caption: Potential molecular targets based on the predominant PI3K/AKT/GSK-3β pathway. The targets suggest that certain diets and medicines may contribute to neuro-protection via modulating the function of AKT and GSK-3β in Alzheimer’s disease. Note that some critical events have been omitted for clarity. 5-HT, 5-hydroxytryptamine, serotonin; BDNF, brain-derived neurotrophic factor; GSK-3β, glycogen synthase kinase-3β; IKK, IκB kinase; NF-κB, nuclear factor-kappa-B; PI3K, phosphoinositide-3 kinase; PUFA, polyunsaturated fatty acid; SSRI, selective serotonin reuptake inhibitor; TrkB, tropomyosin-receptor-kinase B; TSP1, thrombospondin-1.
Paper: Dietary regulation of PI3K/AKT/GSK-3β pathway in Alzheimer’s disease. Yasuko Kitagishi, et al. Alzheimers Res Ther. 2014;6(3):35-35. PMC4075129, F3
Pathway figure: Molecular targets based on the predominant PI3K/AKT/GSK-3B pathway
